malonyl-CoA:malonamoyl-[acyl-carrier protein] malonyltransferase
KEGG reaction R11516

Equation:
Malonamoyl-[acyl-carrier protein] + 8 Malonyl-CoA <=> 18-Carbamoyl-3,5,7,9,11,13,15,17-octaoxooctadecanoyl-[acp] + 8 CO2 + 8 CoA

Compounds:
CoA (C00010, C21H36N7O16P3S)
CO2 (C00011, CO2)
Malonyl-CoA (C00083, C24H38N7O19P3S)
18-Carbamoyl-3,5,7,9,11,13,15,17-octaoxooctadecanoyl-[acp] (C12441, C19H20NO10SR)
Malonamoyl-[acyl-carrier protein] (C21430, C3H4NO2SR)

Pathways:
Tetracycline biosynthesis (map00253)
Biosynthesis of type II polyketide backbone (map01056)
Metabolic pathways (map01100)
Biosynthesis of secondary metabolites (map01110)

Modules:
Type II polyketide backbone biosynthesis, acyl-CoA + malonyl-CoA => polyketide (M00778)

Enzymes:
tetracycline polyketide synthase (EC 2.3.1.260)

Orthologs:
minimal PKS ketosynthase (KS/KS alpha) (actI1, oxyA, K05551)
minimal PKS chain-length factor (CLF/KS beta) (actI2, oxyB, K05552)
minimal PKS acyl carrier protein (actI3, oxyC, K05553)

Comment:
There are two proposed pathways for biosynthesis of the malonamate starter unit (see R06641).

Cross-references:
RHEA: 38370
